a) The objectives and potential applications of biomass HTC
Toward Sustainable and High‐Performing Energy Storage from Biomass Waste Through Hydrothermal Carbonization. Hong Duc Pham, et al. Small. 2025 Oct 28;21(50). PMC12710171, F2

a) The objectives and potential applications of biomass HTC. Reproduced with permission.[ 34 ] Copyright 2025, American Chemical Society. b) Simplified reaction pathway of glucose transformation into HTC hydrochar.[ 35, 36 ] (c) Proposed formation pathways of lignin‐derived hydrochar HTC. Reproduced with permission.[ 34 ] Copyright 2025, American Chemical Society
